Possible Homo sapiens genes, matched automatically to the figure's text: FES, ALDH1A1, AGRP

Caption: Artemisinin biosynthetic pathway. ADS, amorphadiene synthase; Aldh1, aldehyde dehydrogenase 1; CYP, CYP71AV1; DBR2, double bond reductase 2; DMAPP, dimethylallyl diphosphate; DXS, 1-deoxyxylulose 5- phosphate synthase; DXR, 1-deoxyxylulouse 5-phosphate reductoisomerase; HMGR, 3-hydroxy-3-methylglutaryl-CoA reductase; IPP, isopentenyl diphosphate; MEP, methyl erythritol phosphate pathway; MVA, mevalonic acid pathway.
Paper: Effect of Sugars on Artemisinin Production in Artemisia annua L.: Transcription and Metabolite Measurements. Patrick R. Arsenault, et al. Molecules. 2010 Apr;15(4):2302-2318. PMC3939791, F1
Pathway figure: Artemisinin biosynthetic pathway
